MNXR190984: Fatty-acid-CoA thioesterase (tetradecanoate)

Reaction: tetradecanoyl-CoA (MNXM1104283) + H2O (WATER) = H(+) (MNXM1) + tetradecanoate (MNXM314) + CoA (MNXM727276)
Mass and charge balanced.
Compounds:
- tetradecanoyl-CoA (MNXM1104283; chebi:57385), C35H58N7O17P3S, charge -4, SMILES CCCCCCCCCCCCCC(=O)SCCNC(=O)CCNC(=O)[C@H](O)C(C)(C)COP(=O)([O-])OP(=O)([O-])OC[C@H]1O[C@@H](N2C=NC3=C2N=CN=C3N)[C@H](O)[C@@H]1OP(=O)([O-])[O-]
- H2O (WATER; mnx:WATER), H2O, charge 0, SMILES [H]O[H]
- H(+) (MNXM1; mnx:PROTON), H, charge 1, SMILES [H+]
- tetradecanoate (MNXM314; chebi:30807), C14H27O2, charge -1, SMILES CCCCCCCCCCCCCC(=O)[O-]
- CoA (MNXM727276; chebi:57287), C21H32N7O16P3S, charge -4, SMILES CC(C)(COP(=O)([O-])OP(=O)([O-])OC[C@H]1O[C@@H](N2C=NC3=C2N=CN=C3N)[C@H](O)[C@@H]1OP(=O)([O-])[O-])[C@@H](O)C(=O)NCCC(=O)NCCS
EC numbers: 3.1.2; 3.1.2.2 (palmitoyl-CoA hydrolase); 3.1.2.20 (acyl-CoA hydrolase); 3.1.2.22 (palmitoyl-protein hydrolase)

The same reaction in each source database:
- BiGG FACOAE140 (Fatty-acid-CoA thioesterase (tetradecanoate)): Coenzyme A + H+ + Tetradecanoate (n-C14:0) = H2O H2O + Tetradecanoyl-CoA (n-C14:0CoA)
- BiGG PTE7x (Peroxisomal acyl CoA thioesterase): Coenzyme A + H+ + Tetradecanoate (n-C14:0) = H2O H2O + Tetradecanoyl-CoA (n-C14:0CoA)
- MetaCyc RXN-9626: myristoyl-CoA + H2O => H+ + tetradecanoate + coenzyme A
- Rhea 40119: tetradecanoyl-CoA + H2O = tetradecanoate + CoA + H(+)
- SABIO-RK 6583: H2O + Myristoyl-CoA = Coenzyme A + Myristic acid
- ModelSEED rxn08441 (myristoyl-CoA hydrolase; RXN-9626.c; acyl-CoA thioesterase; acyl-coa thiolase (c14:0); fatty-acid-CoA thioesterase (tetradecanoate)): H2O + Myristoyl-CoA = CoA + H+ + Myristic acid
- ModelSEED rxn17808 (myristoyl-CoA hydrolase; RXN-9626.m; acyl-CoA thioesterase; acyl-coa thiolase (c14:0); fatty-acid-CoA thioesterase (tetradecanoate)): H2O + Myristoyl-CoA = CoA + H+ + Myristic acid
- ModelSEED rxn25710 (myristoyl-CoA hydrolase; RXN-9626.x; acyl-CoA thioesterase; acyl-coa thiolase (c14:0); fatty-acid-CoA thioesterase (tetradecanoate)): H2O + Myristoyl-CoA = CoA + H+ + Myristic acid
- VMH HMR_0197: Water + Tetradecanoyl-CoA (n-C14:0CoA) => h + Coenzyme A + tetradecanoate (n-C14:0)
